One subsystem of Sco-GEM, a genome-scale metabolic model of Streptomyces coelicolor A3(2): 3 reactions and 3 genes.
The model file names no subsystems; reactions are grouped by the subsystem or pathway that their identifiers have in BiGG, VMH, KEGG or MetaCyc, so a group may be only a fragment of its pathway.

1. Dihydropteroate synthase, EC 2.5.1.15
   4-Aminobenzoate + 6-hydroxymethyl dihydropterin ⇌ Dihydropteroate + H2O  (cytoplasm)
   Genes: SCO3398 or SCO5141
   Rhea 30890; KEGG R03066; MetaNetX MNXR139168, MNXR138240

2. ATP-dependent DNA helicase, EC 3.6.1.67
   2-Amino-4-hydroxy-6-(erythro-1,2,3-trihydroxypropyl)dihydropteridine triphosphate + H2O → Dihydroneopterin phosphate + Diphosphate  (cytoplasm)
   Rhea 25305; KEGG R04638; MetaNetX MNXR138250, MNXR97680

3. GTP cyclohydrolase I, EC 3.5.4.16
   Formamidopyrimidine nucleoside triphosphate + H2O → 2,5-Diaminopyrimidine nucleoside triphosphate + Formate  (cytoplasm)
   Genes: folE
   KEGG R05046; MetaNetX MNXR138945

Genes: SCO3398, SCO5141, folE

Subsystem: Folate biosynthesis